whiB3 regulon
Mycobacterium tuberculosis H37Rv, Abasy Atlas

Regulator gene: redox-responsive transcriptional regulator WhiB3

Activated targets (1):
- Rv0950c, hypothetical protein: weak evidence

Repressed targets (1):
- yrbE1A, membrane protein: weak evidence

Targets with no stated sign (6):
- uppP, undecaprenyl-diphosphatase: weak evidence
- Rv2137c, hypothetical protein: weak evidence
- lppL, lipoprotein LppL: weak evidence
- Rv0219, transmembrane protein: weak evidence
- Rv0095c, hypothetical protein: weak evidence
- Rv3686c, hypothetical protein: weak evidence
